Regulon: FnrN regulon
Species: Sphingomonas wittichii RW1
Database: RegPrecise 3
Biological process: Oxidative stress response; Nitrogen fixation
Effector: Oxygen
Regulator family: CRP
Regulator locus tag: Swit_1945
Regulog: FnrN - Sphingomonadales
Regulator type: Transcription factor
Regulation mode: activator (repressor)
Size: 7 genes in 1 operons
Method: comparative genomics reconstruction; positions are relative to the first gene's start codon

Regulated operons:
- ccoN-ccoO-ccoQ-ccoP-ccoX-ccoI-ccoS. Site: GATTTGATCTGGCGCAAGGC at -200 (score 5.1). Genes: ccoN (Swit_1801): Cytochrome c oxidase subunit CcoN (EC 1.9.3.1); ccoO (Swit_1800): Cytochrome c oxidase subunit CcoO (EC 1.9.3.1); ccoQ (Swit_1799): Cytochrome c oxidase subunit CcoQ (EC 1.9.3.1); ccoP (Swit_1798): Cytochrome c oxidase subunit CcoP (EC 1.9.3.1); ccoX (Swit_1797): Predicted integral membrane protein CcoX; ccoI (Swit_1796): Type cbb3 cytochrome oxidase biogenesis protein CcoI; Copper-translocating P-type ATPase (EC 3.6.3.4); ccoS (Swit_1795): Type cbb3 cytochrome oxidase biogenesis protein CcoS, involved in heme b insertion.
